# Htt-Hap1-Dctn1 complex

Organism: Mus musculus
Source: CORUM
Purification: anti bait coimmunoprecipitation
Reference: PMID 15242649

The authors demonstrate that htt is a processivity factor that increases the transport efficiency of BDNF-containing vesicles along MTs. The alteration of the huntingtin/HAP1/p150(Glued) complex correlates with reduced association of motor proteins with microtubules.

Subunits (3):
- Dctn1 (dynactin 1): Dynactin subunit 1
- Hap1 (huntingtin-associated protein 1): Huntingtin-associated protein 1
- Htt (huntingtin): Huntingtin

Functions: vesicle-mediated transport; cytoskeleton-dependent intracellular transport; microtubule cytoskeleton
